TAB2: innate immunity interactions
Curated in InnateDB. Organism: Homo sapiens.

APP interacts with TAB2 (physical association). protein array, PMID 21832049
CD82 physically interacts with TAB2 (physical interaction; CD82 dna). chromatin immunoprecipitation assays, epithelial cell, breast adenocarcinoma cell line, PMID 12150997; chromatin immunoprecipitation assays, epithelial cell, prostate cell line, PMID 15829968
Complex of 18 interactors (physical association). anti tag coimmunoprecipitation, epithelial cell, embryonic kidney cell line, PMID 21903422
Complex of 3 interactors (physical association). affinity chromatography technology, kidney cell line, PMID 12150997
Complex of 3 interactors (physical association). coimmunoprecipitation, kidney cell line, PMID 11259596
Complex of 3 interactors (physical association). coimmunoprecipitation, kidney cell line, PMID 12242293
Complex of 3 interactors (physical association). gst pull down, PMID 12150997; coimmunoprecipitation, kidney cell line, PMID 12150997
Complex of 4 interactors (physical association). anti tag coimmunoprecipitation, epithelial cell, embryonic kidney cell line, PMID 21903422
Complex of 4 interactors (physical association). coimmunoprecipitation, kidney cell line, PMID 12242293
Complex of 4 interactors (physical association). coimmunoprecipitation, kidney cell line, PMID 14633987
Complex of 5 interactors (physical association). anti tag coimmunoprecipitation, epithelial cell, embryonic kidney cell line, PMID 21903422
Complex of 6 interactors (physical association). anti tag coimmunoprecipitation, epithelial cell, embryonic kidney cell line, PMID 21903422
HDAC1 physically interacts with TAB2 (physical interaction). gst pull down, PMID 12150997; pull down, PMID 12150997
HDAC2 physically interacts with TAB2 (physical interaction). gst pull down, PMID 12150997
HDAC3 physically interacts with TAB2 (physical interaction). gst pull down, PMID 12150997; pull down, PMID 12150997
HDAC5 physically interacts with TAB2 (physical interaction). gst pull down, PMID 12150997; pull down, PMID 12150997
IRAK1 physically interacts with TAB2 (physical interaction). coimmunoprecipitation, kidney cell line, PMID 12242293; coimmunoprecipitation, kidney cell line, PMID 18180283
MIR155 interacts with TAB2 (transcriptional regulation; MIR155 rna, TAB2 rna). enzymatic study, kidney cell line, PMID 19193853
NCOR1 physically interacts with TAB2 (physical interaction). coimmunoprecipitation, kidney cell line, PMID 12150997; gst pull down, PMID 12150997; two hybrid, PMID 12150997; pull down, PMID 12150997
NFKB1 physically interacts with TAB2 (physical interaction). gst pull down, PMID 12150997; coimmunoprecipitation, kidney cell line, PMID 12150997; pull down, PMID 12150997
NUMBL physically interacts with TAB2 (physical interaction). two hybrid, PMID 18299187; pull down, PMID 18299187; anti tag coimmunoprecipitation, kidney cell line, PMID 18299187; two hybrid, PMID 21988832
RBCK1 physically interacts with TAB2 (physical interaction). anti tag coimmunoprecipitation, kidney cell line, PMID 17449468
RIPK1 physically interacts with TAB2 (physical interaction). anti tag coimmunoprecipitation, kidney cell line, PMID 15327770; coimmunoprecipitation, T cell, T-lymphocyte cell line, PMID 16603398
RIPK2 physically interacts with TAB2 (physical interaction). anti tag coimmunoprecipitation, kidney cell line, PMID 18079694
SMAD7 physically interacts with TAB2 (physical interaction). anti tag coimmunoprecipitation, kidney cell line, PMID 17384642; two hybrid, PMID 17384642; coimmunoprecipitation, epithelial cell, breast adenocarcinoma cell line, PMID 17384642
TAB1 physically interacts with TAB2 (physical interaction). anti tag coimmunoprecipitation, kidney cell line, PMID 10882101; coimmunoprecipitation, kidney cell line, PMID 14670075; pull down, PMID 18021073; two hybrid, PMID 21988832
TAB2 interacts with MAP3K7 (physical association). anti bait coimmunoprecipitation, PMID 16845370; tandem affinity purification, PMID 14743216; coimmunoprecipitation, neutrophil, peripheral blood mononuclear cell, PMID 20200282; affinity chromatography technology, PMID 14633987; affinity chromatography technology, PMID 14670075; affinity chromatography technology, PMID 10882101; affinity chromatography technology, PMID 16603398; affinity chromatography technology, PMID 19955178; affinity chromatography technology, PMID 21903422; affinity chromatography technology, PMID 19026643; affinity chromatography technology, PMID 22167179; affinity chromatography technology, PMID 17384642; affinity chromatography technology, PMID 12242293; affinity chromatography technology, PMID 20538596; affinity chromatography technology, PMID 19556242; affinity chromatography technology, PMID 20194509; affinity chromatography technology, PMID 19232515; affinity chromatography technology, PMID 12609980; affinity chromatography technology, PMID 22081109; affinity chromatography technology, PMID 20200282; anti bait coimmunoprecipitation, PMID 22081109; affinity chromatography technology, PMID 24061540; affinity chromatography technology, PMID 24270572; anti bait coimmunoprecipitation, PMID 22158122
TAB2 interacts with TRAF2 (physical association). anti tag coimmunoprecipitation, kidney cell line, PMID 19150425; affinity chromatography technology, PMID 14633987; affinity chromatography technology, PMID 10882101; affinity chromatography technology, PMID 19150425; affinity chromatography technology, PMID 17384642
TAB2 interacts with ZBTB16 (physical association). coimmunoprecipitation, epithelial cell, embryonic kidney cell line, PMID 21988832; affinity chromatography technology, PMID 21988832
TAB2 physically interacts with MAP3K7 (physical interaction). coimmunoprecipitation, kidney cell line, PMID 15590691; coimmunoprecipitation, kidney cell line, PMID 14670075; anti tag coimmunoprecipitation, kidney cell line, PMID 10882101; coimmunoprecipitation, epithelial cell, breast adenocarcinoma cell line, PMID 17384642; coimmunoprecipitation, kidney cell line, PMID 12609980; coimmunoprecipitation, kidney cell line, PMID 18180283; coimmunoprecipitation, T cell, T-lymphocyte cell line, PMID 16603398; two hybrid, PMID 11259596; two hybrid, PMID 8638164; pull down, PMID 18021073
TAB2 physically interacts with Map3k7 (physical interaction). anti tag coimmunoprecipitation, kidney cell line, PMID 17158449; gst pull down, PMID 17158449; isothermal titration calorimetry, PMID 17158449; pull down, PMID 10882101
TAB2 physically interacts with TAB2 (physical interaction). anti tag coimmunoprecipitation, kidney cell line, PMID 14633987; two hybrid, PMID 11259596
TAB3 physically interacts with TAB2 (physical interaction). anti tag coimmunoprecipitation, kidney cell line, PMID 14633987
TBL1Y physically interacts with TAB2 (physical interaction). gst pull down, PMID 12150997
TFF1 physically interacts with TAB2 (physical interaction; TFF1 dna). chromatin immunoprecipitation assays, kidney cell line, PMID 12150997
TNFRSF11A physically interacts with TAB2 (physical interaction). anti tag coimmunoprecipitation, kidney cell line, PMID 11809792; coimmunoprecipitation, kidney cell line, PMID 11809792
TRAF2 physically interacts with TAB2 (physical interaction). coimmunoprecipitation, kidney cell line, PMID 14633987
TRAF6 physically interacts with TAB2 (physical interaction). anti tag coimmunoprecipitation, kidney cell line, PMID 15327770; anti tag coimmunoprecipitation, kidney cell line, PMID 14633987; coimmunoprecipitation, kidney cell line, PMID 10882101; anti tag coimmunoprecipitation, kidney cell line, PMID 10882101; two hybrid, PMID 11259596; coimmunoprecipitation, kidney cell line, PMID 11259596; coimmunoprecipitation, kidney cell line, PMID 11809792; coimmunoprecipitation, kidney cell line, PMID 12609980; coimmunoprecipitation, kidney cell line, PMID 18180283; anti tag coimmunoprecipitation, kidney cell line, PMID 18299187; two hybrid, PMID 21988832
WDR34 interacts with TAB2 (physical association). coimmunoprecipitation, epithelial cell, kidney cell line, PMID 19521662; anti tag coimmunoprecipitation, epithelial cell, kidney cell line, PMID 19521662; two hybrid, PMID 19521662; affinity chromatography technology, PMID 19521662
XIAP physically interacts with TAB2 (physical interaction). anti tag coimmunoprecipitation, kidney cell line, PMID 12048196